Data on one enzyme class from the literature (BRENDA)
Reaction: (2E,6E)-farnesyl diphosphate = gamma-muurolene + diphosphate

Agger, S.; Lopez-Gallego, F.; Schmidt-Dannert, C. Diversity of sesquiterpene synthases in the basidiomycete Coprinus cinereus (2009), Mol. Microbiol., 72, 1181-1195.
Organisms: Coprinopsis cinerea, Coprinopsis cinerea ATCC MYA-4618
Natural substrates and products: (2E,6E)-farnesyl diphosphate -> gamma-muurolene + diphosphate (significant amounts of beta-elemene, gamma-muurolene, germacrene D, and delta-cadinene are synthesized in the headspace of Cop3 cultures) [Coprinopsis cinerea]; product profiling by GC-MS analysis, overview. alpha-Muurolene is the major terpenoid compound detected in Cop3 cultures, accounting for about 30% of the total sesquiterpenes detected. Significant amounts of beta-elemene, gamma-muurolene, germacrene D, and delta-cadinene are synthesized in the headspace of Cop3 cultures [Coprinopsis cinerea, Coprinopsis cinerea ATCC MYA-4618]
Substrates and products: (2E,6E)-farnesyl diphosphate -> gamma-muurolene + diphosphate [Coprinopsis cinerea, Coprinopsis cinerea ATCC MYA-4618]
Function: Cop3 is a terpene synthase [Coprinopsis cinerea]
Cloning: gene cop3, DNA and amino acid sequence determination and analysis, phylogenetic analysis, recombinant expression in Escherichia coli strain JM109 leading to production of gamma-muurolene [Coprinopsis cinerea]

Lopez-Gallego, F.; Wawrzyn, G.; Schmidt-Dannert, C. Selectivity of fungal sesquiterpene synthases: Role of the active sites H-1alpha loop in catalysis (2010), Appl. Environ. Microbiol., 76, 7723-7733.
Organisms: Coprinopsis cinerea
Natural substrates and products: (2E,6E)-farnesyl diphosphate -> gamma-muurolene + diphosphate (the major cyclization products of Cop3 and its loop mutants are derived from an E,E-germacradienyl cation formed after ionization and 1,10 cyclization of E,E-farnesyl diphosphate. alpha-Muurolene is 30% of the products formed from (2E,6E)-farnesyl diphosphate; product: gamma-muurolene is 12% of the products formed from (2E,6E)-farnesyl diphosphate); seven different sesquiterpenes products, wild-type Cop3 also shows alpha-muurolene synthase activity, EC 4.2.3.125, and produces 30% alpha-muurolene and 35% gemacrene A, product of germacrene A synthase, EC 4.2.3.23, of total products from (2E,6E)-farnesyl diphosphate, product profiling by GC-MS analysis, overview
Substrates and products: (2E,6E)-farnesyl diphosphate -> gamma-muurolene + diphosphate
Metals and ions: Mg2+ (required)
KM: steady-state kinetics, overview
Function: role of the active site H-alpha1 loop in catalysis, overview
Variants: H255P (site-directed mutagenesis, modification of the H-alpha1 loop, the mutant shows highly altered product profile compared to the wild-type enzyme, it does no longer produce gamma-muurolene but large amounts of germacrene A (77%), overview); K251I (site-directed mutagenesis, modification of the H-alpha1 loop, the mutant shows only slightly altered product profile compared to the wild-type enzyme, it produces also beta-copaene, cf. EC 4.2.3.127, overview)
Subunits: structural homology modeling of Cop3 using the crystal structure of aristolochene synthase from Aspergillus terreus. Several polar side chains in the H-alpha1 loops of Cop4 and Cop3 move closer to side chains in the metal-binding DDXXD motif
pH optimum: 8 (assay at)
Temperature optimum: 30 °C (assay at)
Cloning: expression of wild-type and mutant Cop3s in Escherichia coli strain JM109

Jones, C.G.; Keeling, C.I.; Ghisalberti, E.L.; Barbour, E.L.; Plummer, J.A.; Bohlmann, J. Isolation of cDNAs and functional characterisation of two multi-product terpene synthase enzymes from sandalwood, Santalum album L (2008), Arch. Biochem. Biophys., 477, 121-130.
Organisms: Santalum album
Substrates and products: (2E,6E)-farnesyl diphosphate -> gamma-muurolene + diphosphate (product: SasesquiTPS1 with (2E,6E)-farnesyl diphosphate as substrate produces a complex mixture of mono- and bicyclic sesquiterpenes. The main products as analysed by GC-MS and GC-FID are the cyclic alcohol germacrene D-4-ol, and helminthogermacrene. Also present are alpha-bulnesene, gamma-muurolene, alpha- and beta-selinenes, as well as several other minor bicyclic compounds, alpha-humulene and nerolidol are detected in proportions below 5%)
Metals and ions: Mg2+ (activates, required); Mn2+ (activates, 10fold less affective compared to Mg2+)
Subunits: SasesquiTPS1 shows the R(R/P)X8W motif at positions 19-29, and the DDXXD motif
Cloning: SasesquiTPS1, DNA and amino acid sequence determination and analysis, sequence comparison, functional expression of His6-tagged full-length enzyme in Escherichia coli
Purification: recombinant HIs6-tagged SasesquiTPS1 from Escherichia coli by nickel affinity chromatography

Enzyme: EC 4.2.3.126: gamma-muurolene synthase.
Class: Lyases > Carbon-oxygen lyases > Acting on phosphates
Synonyms: Cop3, SasesquiTPS1, sesquiterpene synthase
Agger 2009, Protein: COP3 (A8NE23) (gene cop3) [Coprinopsis cinerea, Coprinopsis cinerea ATCC MYA-4618]
Agger 2009, Names used: Cop3 [Coprinopsis cinerea]
Lopez-Gallego 2010, Names used: Cop3
Jones 2008, Protein: B5A435
Jones 2008, Names used: SasesquiTPS1; sesquiterpene synthase